GID1A, putative gibberellin receptor GID1L1 (Arabidopsis thaliana)

Lipid-related gene in the LIPID MAPS Proteome Database (LMP010379). Gene ID 819674. UniProt Q9MAA7.

Synonyms: ATGID1A; GA INSENSITIVE DWARF1A; GID1A; T12H1.8; T12H1_8
EC Number: 3.-.-.-
Summary: Encodes a gibberellin (GA) receptor ortholog of the rice GA receptor gene (OsGID1). Has GA-binding activity, showing higher affinity to GA4. Interacts with DELLA proteins in vivo in the presence of GA4. The DELLA region alone can interact with GID1A in GA-dependent manner in a Y2H assay.
KEGG pathways: Plant hormone signal transduction
BioCyc pathways: isoflavonoid biosynthesis II
GO function: gibberellin binding (IDA); hydrolase activity (IEA)
GO process: floral organ morphogenesis (IGI); gibberellic acid mediated signaling pathway (IEA); gibberellin mediated signaling pathway (IGI); positive regulation of gibberellic acid mediated signaling pathway (IGI); raffinose family oligosaccharide biosynthetic process (IGI); response to gibberellin (IGI)
GO component: cytoplasm (IDA); nucleus (IDA)
Domains: Alpha/Beta hydrolase fold; Alpha/beta hydrolase fold-3; Lipase, GDXG, active site